D-Galactosamine 1-phosphate (cpd02370) in ModelSEED biochemistry

formula C6H13NO8P, charge -1, mass 259.0; SMILES [NH3+][C@H]1[C@@H](OP(=O)([O-])[O-])O[C@H](CO)[C@H](O)[C@@H]1O; InChIKey YMJBYRVFGYXULK-VFUOTHLCSA-M

Synonyms: 2-amino-2-deoxy-1-O-phosphono-D-galactopyranose; Galn-1-P; alpha-D-galactosamine 1-phosphate; alpha-D-galactosamine-1-phosphate; galactosamine-1-phosphate

KEGG C03783; MetaCyc CPD0-1646; ChEBI 142399; BiGG gam1p

Formed in:
- D-Galactosamine 6-phosphate <=> D-Galactosamine 1-phosphate (rxn44630, EC 5.4.2.d)
Consumed in:
- Acetyl-CoA + D-Galactosamine 1-phosphate <=> CoA + H+ + N-Acetyl-D-galactosamine 1-phosphate (rxn48429, EC 2.3.1.de)